References for The Lymphoid-restricted Membrane Protein (LRMP) Family (TC 8.A.140)
============================================================

Beijer, D., M.F. Dohrn, A. Rebelo, M.C. Danzi, B.R. Grosz, M. Ellis, K.R. Kumar, S. Vucic, H. Vais, J.S. Weissenrieder, O. Lunko, U. Paudel, L.C. Simpson, V. Camarena, J. Raposo, M. Saporta, Y. Arcia, I. Xu, S. Feely, C.J. Record, J. Blake, M.M. Reilly, S.S. Scherer, M. Kennerson, Y.C. Lee, J.K. Foskett, M.E. Shy, and S. Zuchner. (2025). A recurrent missense variant in ITPR3 causes demyelinating Charcot-Marie-Tooth with variable severity. Brain 148: 227-237.
Peters, C.H., M.E. Myers, J. Juchno, C. Haimbaugh, H. Bichraoui, Y. Du, J.R. Bankston, L.A. Walker, and C. Proenza. (2020). Isoform-specific regulation of HCN4 channels by a family of endoplasmic reticulum proteins. Proc. Natl. Acad. Sci. USA 117: 18079-18090.